NCOA3-PPARG complex
Homo sapiens, CORUM

NCOA2 (SRC2) and NCOA3 (SRC3) concomitantly promote human adipocyte differentiation by attenuating phospho-PPARG–S114 (an inhibitor of PPARG transcriptional activity and adipogenesis) and modulating PPARG cellular heterogeneity.

Synonyms: ACTR-PPARG complex; SRC3-PPARG complex
Functions: nucleus; regulation of adipose tissue development
Cell line: HeLa cells
Purification: fluorescent resonance energy transfer
Reference: PMID 21220509

Subunits (2):
- NCOA3 (nuclear receptor coactivator 3): Nuclear receptor coactivator 3
- PPARG (peroxisome proliferator activated receptor gamma): Peroxisome proliferator-activated receptor gamma
